PRKCQ (protein kinase C theta)
Oryctolagus cuniculus, PhosphoSitePlus kinase-substrate dataset

Notation: residue and position, then seven residues on each side, with modifiable residues in lower case

Substrates (1):
- CACNA1C (calcium voltage-gated channel subunit alpha1 C): S1928 ASLGRRAsFHLECLK in CAC1F_C (in vitro, human kinase); S528 ARLAHRIsKSKFsRY (in vitro, human kinase); S533 RIsKSKFsRYWRRWN (in vitro, human kinase); S1674 QGLVGKPsQRNALSL (in vitro, human kinase)
